Gastric cancer network 1
Organism: Homo sapiens. WikiPathways WP2361.
Classified as: cancer pathway; gastric adenocarcinoma; cell cycle pathway, mitotic; stomach cancer

Network generated by mapping candidate oncogenes and tumor suppressor genes identified by integrated analysis of expression array and aCGH data. Networks generated by Ingenuity Pathway Analysis.

Proteins on this pathway have targeted assays available via the CPTAC Assay Portal

Interactions (the order is not curated; it follows the arrows of the diagram):
1. ERVK6 (ERVK-6) -- RUVBL1
2. ERVK6 (ERVK-6) -- INO80D
3. ERVK6 (ERVK-6) -- ACTL6A
4. RUVBL1 -- E2F7
5. RUVBL1 -- RUVBL1
6. RUVBL1 -- KIF20B
7. RUVBL1 leads to MCM4
8. RUVBL1 <-> TP60
9. E2F7 -- E2F7
10. E2F7 leads to Rt (dashed line)
11. Rt inhibits TOP2A (dashed line)
12. Rt leads to ECT2
13. Rt -- Mcm
14. Rt leads to E2I
15. Rt leads to Histone H4 (H4C16) (dashed line)
16. Rt leads to Cyclin A (CCNA1)
17. Rt inhibits Cyclin A (CCNA1); Cyclin A (CCNA1) leads to Rt
18. Rt -- CENPF
19. TOP2A leads to TOP2A
20. ECT2 -- ECT2
21. Mcm -- Histone H4 (H4C16)
22. Histone H4 (H4C16) leads to Histone H4 (H4C16)
23. Histone H4 (H4C16) -- ACTL6A
24. Histone H4 (H4C16) -- AURKA
25. Histone H4 (H4C16) leads to MCM4
26. ACTL6A -- RUVBL1
27. AURKA leads to nfkb (complex) (dashed line)
28. AURKA -- CEP192
29. nfkb (complex) leads to E2F7 (dashed line)
30. nfkb (complex) leads to nfkb (complex)
31. nfkb (complex) -- E2I
32. nfkb (complex) leads to Veg? (dashed line)
33. nfkb (complex) <-> NOTCH1
34. E2I leads to UBE2C
35. E2I leads to Mcm (dashed line)
36. E2I leads to E2I (dashed line)
37. E2I leads to TPX2
38. E2I leads to Cyclin A (CCNA1)
39. E2I leads to MYBL2
40. UBE2C -- UBE2C
41. TPX2 <-> Histone H3 (H3-3A)
42. TPX2 -- CEP192
43. Histone H3 (H3-3A) leads to Histone H4 (H4C16)
44. Histone H3 (H3-3A) leads to MCM4
45. Histone H3 (H3-3A) leads to MYBL2
46. Histone H3 (H3-3A) leads to Histone H3 (H3-3A) (dashed line)
47. Histone H3 (H3-3A) leads to C21ORF33 (GATD3)
48. MCM4 leads to MCM4
49. MYBL2 -- LIN9
50. CEP192 -- CEP192
51. Cyclin A (CCNA1) leads to MCM4 (dashed line)
52. Cyclin A (CCNA1) leads to MYBL2 (dashed line)
53. Cyclin A (CCNA1) <-> Histone H3 (H3-3A)
54. Veg? leads to UBE2C (dashed line)
55. Veg? leads to KIF15 (dashed line)
56. Veg? leads to TPX2 (dashed line)
57. Veg? leads to KIF20B (dashed line)
58. Veg? leads to Veg?
59. Veg? leads to ESM1 (dashed line)
60. Veg? leads to CENPF (dashed line)
61. Veg? leads to NOTCH1 (dashed line)
62. Veg? leads to AURKA (dashed line)
63. Veg? leads to Histone H3 (H3-3A) (dashed line)
64. KIF15 -- TPX2
65. CENPF -- CENPF
66. CENPF -- NUP107
67. NUP107 -- NUP107
68. NOTCH1 leads to Cyclin A (CCNA1)
69. NOTCH1 leads to ESM1
70. NOTCH1 leads to NOTCH1
71. NOTCH1 leads to C21ORF33 (GATD3)
72. TP60 leads to Histone H4 (H4C16) (dashed line)
73. TP60 leads to MCM4
74. TP60 leads to Histone H3 (H3-3A) (dashed line)
75. INO80D -- GATS (CASTOR3P)
76. INO80D -- RUVBL1
77. GATS (CASTOR3P) -- RUVBL1
78. GATS (CASTOR3P) -- ACTL6A
79. APC -- UBE2C
80. APC -- TPX2
81. APC -- Veg?
82. APC leads to Cyclin A (CCNA1) (dashed line)
83. SMOC2 leads to CENPF (dashed line)
84. SMOC2 leads to MCM4 (dashed line)
85. SMOC2 leads to Histone H3 (H3-3A) (dashed line)
86. S100P -- S100P
87. S100P leads to nfkb (complex) (dashed line)
88. RNF216 -- RNF216
89. RNF216 -- UBE2C
90. RNF216 leads to nfkb (complex) (dashed line)

Genes and proteins (29): NOTCH1, KIF20B, MYBL2, CENPF, AURKA, CCNA1, SMOC2, ESM1, H4C16, NUP107, KIF15, MCM4, H3-3A, GATD3, LIN9, APC, UBE2C, RNF216, S100P, E2F7, ECT2, TOP2A, ERVK-6, INO80D, RUVBL1, ACTL6A, CASTOR3P, TPX2, CEP192

References:
- Fan B et al. (2012) Integration of DNA copy number alterations and transcriptional expression analysis in human gastric cancer. PLoS One. PMID 22539939